Pathway figure: Formate-Dependent Heterodisulfide Reduction in a Methanomicrobiales Archaeon
Paper: Formate-Dependent Heterodisulfide Reduction in a Methanomicrobiales Archaeon. Mohd Farid Abdul Halim, et al. Appl Environ Microbiol. 2021 Mar;87(6):e02698-20. PMC8104993, F6

Caption: Overview of the methanogenic pathway in M. thermophilus based on gene content and Hdr activity. H2 or formate can act as an electron donor for growth. The core methanogenic pathway is shown in boldface font. H2 can be generated from formate or formate can be generated from H2 via a reversible formate hydrogenlyase activity. H2 is essential for energy-converting hydrogenase (Eha/Ech)-dependent ferredoxin reduction and formate is essential for heterodisulfide reduction. Either H2 or formate can act as an electron donor for F420 reduction, via Frh or Fdh, respectively. The CH3-H4MPT:CoM methyltransferase translocates Na+ across the cell membrane. The resulting Na+ gradient is used to drive ATP synthesis via ATP synthase. CH3-H4MPT and CO2 are substrates for synthesis of acetyl coenzyme A (acetyl-CoA) with Fdred required as an electron donor.
